EC 1.14.13.196: L-ornithine N(5)-monooxygenase [NAD(P)H]

Reaction catalysed:
- L-ornithine + NADPH + O2 = N(5)-hydroxy-L-ornithine + NADP(+) + H2O
- L-ornithine + NADH + O2 = N(5)-hydroxy-L-ornithine + NAD(+) + H2O
Comments:
- The enzyme from the pathogenic fungus Aspergillus fumigatus catalyzes a step in the biosynthesis of the siderophores triacetylfusarinine and desferriferricrocin, while the enzyme from the bacterium Kutzneria sp. 744 is involved in the biosynthesis of piperazate, a building block of the kutzneride family of antifungal antibiotics.
- Activity of the fungal enzyme is higher with NADPH, due to the fact that following the reduction of the flavin, NADP(+) (but not NAD(+)) stabilizes the C4a-hydroperoxyflavin intermediate that oxidizes the substrate. cf. EC 1.14.13.195.
Class: Oxidoreductases (EC 1.-.-.-) > Acting on paired donors, with incorporation or reduction of molecular oxygen. The oxygen incorporated need not be derived from O2 (EC 1.14.-.-) > With NADH or NADPH as one donor, and incorporation of one atom of oxygen (EC 1.14.13.-)
Rhea reactions: L-ornithine + NADPH + O2 = N(5)-hydroxy-L-ornithine + NADP(+) + H2O (RHEA:41508); L-ornithine + NADH + O2 = N(5)-hydroxy-L-ornithine + NAD(+) + H2O (RHEA:41512)
Cofactors recorded on its proteins: FAD (14)
Pathways recorded on its proteins:
- Siderophore biosynthesis (10)
- Siderophore biosynthesis; ferrichrome biosynthesis (4)

Swiss-Prot proteins (14 in 14 organisms):
- Ajellomyces capsulatus (Darling's disease fungus) (Histoplasma capsulatum): SID1 (B2KWI1)
- Arthrobotrys oligospora (strain ATCC 24927 / CBS 115.81 / DSM 1491) (Nematode-trapping fungus) (Didymozoophaga oligospora): Ao414 (G1XSR6)
- Aspergillus fumigatus (strain ATCC MYA-4609 / CBS 101355 / FGSC A1100 / Af293) (Neosartorya fumigata): sidA (E9QYP0)
- Aspergillus nidulans (strain FGSC A4 / ATCC 38163 / CBS 112.46 / NRRL 194 / M139) (Emericella nidulans): sidA (G5EB76)
- Aspergillus oryzae (strain ATCC 42149 / RIB 40) (Yellow koji mold): dffA (Q2TZB2)
- Beauveria bassiana (strain ARSEF 2860) (White muscardine disease fungus) (Tritirachium shiotae): SIDA (J4W6X9)
- Ceriporiopsis subvermispora (strain B) (White-rot fungus) (Gelatoporia subvermispora): SMO1 (M2PP75)
- Cochliobolus heterostrophus (strain C4 / ATCC 48331 / race T) (Southern corn leaf blight fungus) (Bipolaris maydis): SIDA2 (N4WYI1)
- Coprinopsis cinerea (strain Okayama-7 / 130 / ATCC MYA-4618 / FGSC 9003) (Inky cap fungus) (Hormographiella aspergillata): cpf2 (A8NF99)
- Gibberella zeae (strain ATCC MYA-4620 / CBS 123657 / FGSC 9075 / NRRL 31084 / PH-1) (Wheat head blight fungus) (Fusarium graminearum): SID1 (I1RN13)
- Mycosarcoma maydis (Corn smut fungus) (Ustilago maydis): SID1 (P56584)
- Omphalotus olearius (Jack o'lantern): omo1 (Q52UT0)
- Schizosaccharomyces pombe (strain 972 / ATCC 24843) (Fission yeast): sib2 (Q9P7T0)
- Trichophyton mentagrophytes (strain ATCC MYA-4681 / CBS 112371) (Arthroderma benhamiae): sidA (D4AU57)
